Organism: Homo sapiens
Category: Drug Action

Compounds and other labels in the diagram:
Pentagastrin

Pathway: Pentagastrin Drug Metabolism Action Pathway (PW144314)